iNF517: Lipid Cell Wall Metabolism
Organism: Lactococcus lactis subsp. cremoris MG1363
1 reaction and 1 gene.

1. UDPglucose 4-epimerase, EC 5.1.3.2
   UDPglucose <-> UDPgalactose  (cytosol)
   Genes: LLMG_RS11200